Possible Homo sapiens genes, matched automatically to the figure's text: IL6, IL6R, STAT3, IDO1

Caption: Illustration of the miR-153 gene pathway in bladder cancer cells. miR-153 expression is lost in bladder cancer, which decreases IDO1 expression and subsequent activity of the IL6/STAT3/VEGF signaling pathway in bladder cancer cells.
Paper: MicroRNA-153 Decreases Tryptophan Catabolism and Inhibits Angiogenesis in Bladder Cancer by Targeting Indoleamine 2,3-Dioxygenase 1. Wentao Zhang, et al. Front Oncol. 2019;9:619. PMC6636202, Figure 8
Pathway figure: Illustration of the miR-153 gene pathway in bladder cancer cells
